Neomycin, polymyxin B sulfate, bacitracin zinc and hydrocortisone
KEGG drug D12134
Also called: Neo polycin hc (TN)

Properties
Component: Neomycin sulfate, Polymyxin B sulfate, Bacitracin zinc, (Hydrocortisone | Hydrocortisone acetate)

Efficacy
Anti-infective (topical)

Products
NEO POLYCIN HC (Padagis US LLC), NEOMYCIN AND POLYMYXIN B SULFATES, BACITRACIN ZINC AND HYDROCORTISONE (Bausch & Lomb Incorporated), NEOMYCIN AND POLYMYXIN B SULFATES, BACITRACIN ZINC, AND HYDROCORTISONE (Akorn), NEOMYCIN AND POLYMYXIN B SULFATES, BACITRACIN ZINC, AND HYDROCORTISONE (Henry Schein), NEOMYCIN AND POLYMYXIN B SULFATES, BACITRACIN ZINC, AND HYDROCORTISONE (MWI)

Classification
USP drug classification > Dermatological Agents > Dermatological Agents, Other > Dermatological Agents, Combinations > Bacitracin Zinc/ Hydrocortisone/ Neomycin Sulfate/ Polymyxin B Sulfates
USP drug classification > Ophthalmic Agents > Ophthalmic Agents, Combinations > Bacitracin Zinc/ Hydrocortisone Acetate/ Neomycin Sulfate/ Polymyxin B Sulfate
Antimicrobials > Antibacterials > Protein biosynthesis inhibitor > Aminoglycoside

Comment
Product: D12134<US>

Cross-references
PubChem: 497620547
